Organism: Vibrio anguillarum (Listonella anguillarum)

Member: Vanchrobactin synthetase VabF, gene vabF, UniProt Q0E7C4, EC 6.2.1.63, 6.2.1.72
  holo-[peptidyl-carrier protein] + L-arginine + ATP => L-arginyl-[peptidyl-carrier protein] + AMP + diphosphate [RHEA:62492] PMID:17159203
  holo-[peptidyl-carrier protein] + L-serine + ATP => L-seryl-[peptidyl-carrier protein] + AMP + diphosphate [RHEA:61704] PMID:17159203
  Cofactors: pantetheine 4'-phosphate
  Function: Involved in the synthesis of the siderophore vanchrobactin (PubMed:17159203). Probably adenylates L-arginine via its first adenylation domain and loads it onto its first peptidyl carrier domain via a thioester linkage to the phosphopanthetheine moiety. In addition, may adenylate L-serine via its second adenylation domain and loads it onto its second peptidyl carrier domain via a thioester linkage to the phosphopanthetheine moiety (Probable). The thioesterase domain may release vanchrobactin after condensation of the siderophore components (Probable).
  Evidence for the pathway: experimental (PMID:17159203)

Pathway: Siderophore biosynthesis in Vibrio anguillarum (Listonella anguillarum).
